EC 1.14.14.3: bacterial luciferase (BRENDA) (part 2 of 5)
Reaction: a long-chain aldehyde + FMNH2 + O2 = a long-chain fatty acid + FMN + H2O + hnu
KM in Vibrio harveyi: 0.0012-0.009 mM for n-decanal (depending on buffer system) [Holzman 1983]; 0.0001 mM for O2 [Hastings 1978a]; 0.0004-0.0008 mM for FMNH [Hastings 1978a]; 0.001-0.01 mM for aldehydes [Hastings 1978a]; 0.0003 mM for decanal (wild type, 50 mM phosphate) [Moore 1999]; 0.0008 mM for FMNH (wild type, 10 mM phosphate) [Moore 1999]; 0.0018 mM for FMNH (wild type, 300 mM phosphate) [Moore 1999]; 0.0021 mM for decanal (alphaR107S, 50 mM phosphate) [Moore 1999]; 0.0022 mM for decanal (alphaR107E, 50 mM phosphate) [Moore 1999]; 0.0031 mM for decanal (alphaR107A, 50 mM phosphate) [Moore 1999]; 0.0038 mM for FMNH (alphaR107S, 10 mM phosphate) [Moore 1999]; 0.0049 mM for FMNH (alphaR107S, 300 mM phosphate) [Moore 1999]; 0.0081 mM for FMNH (alphaR107A, 10 mM phosphate) [Moore 1999]; 0.0095 mM for FMNH (alphaR107A, 300 mM phosphate) [Moore 1999]; 0.0114 mM for FMNH (alphaR107E, 300 mM phosphate) [Moore 1999]; 0.0234 mM for FMNH (alphaR107E, 10 mM phosphate) [Moore 1999]; stopped flow spectroscopy [Low 2002]; 0.0003 mM for FMNH2 (recombinant wild-type enzyme, pH 7.0, 25°C) [Low 2002]; 0.0004 mM for decanal (recombinant mutant alphaF261S, pH 7.0, 25°C) [Low 2002]; 0.0004 mM for decanal (recombinant mutant alphaG275I, pH 7.0, 25°C) [Low 2002]; 0.0006 mM for FMNH2 (recombinant mutant alphaG284P, pH 7.0, 25°C) [Low 2002]; 0.001 mM for decanal (recombinant wild-type enzyme, pH 7.0, 25°C) [Low 2002]; 0.0016 mM for decanal (recombinant mutant alphaF261Y, pH 7.0, 25°C) [Low 2002]; 0.0017 mM for decanal (recombinant mutant alphaF261A, pH 7.0, 25°C) [Low 2002]; 0.0018 mM for decanal (recombinant mutant alphaG275P, pH 7.0, 25°C) [Low 2002]; 0.0022 mM for decanal (recombinant mutant alphaG275A, pH 7.0, 25°C) [Low 2002]; 0.0022 mM for FMNH2 (recombinant mutant alphaG275P, pH 7.0, 25°C) [Low 2002]; 0.0027 mM for decanal (recombinant mutant alphaG275F, pH 7.0, 25°C) [Low 2002]; 0.0037 mM for decanal (recombinant mutant alphaG284P, pH 7.0, 25°C) [Low 2002]; 0.0046 mM for decanal (recombinant mutant alphaF261D, pH 7.0, 25°C) [Low 2002]; 0.0075 mM for FMNH2 (recombinant mutant alphaF261D, pH 7.0, 25°C) [Low 2002]; 0.0192 mM for FMNH2 (recombinant mutant alphaF261Y, pH 7.0, 25°C) [Low 2002]; 0.0281 mM for FMNH2 (recombinant mutant alphaF261A, pH 7.0, 25°C) [Low 2002]; 0.0358 mM for FMNH2 (recombinant mutant alphaG275A, pH 7.0, 25°C) [Low 2002]; 0.0369 mM for FMNH2 (recombinant mutant alphaF261S, pH 7.0, 25°C) [Low 2002]; 0.0411 mM for FMNH2 (recombinant mutant alphaG275F, pH 7.0, 25°C) [Low 2002]
KM in Vibrio harveyi: 0.0584 mM for FMNH2 (recombinant mutant alphaG275I, pH 7.0, 25°C) [Low 2002]; detailed reaction and folding kinetics, thermodynamics [Inlow 2002]; kinetics, substrate and cofactor binding [Lin 2002]; enzyme activities in complex formation, kinetics, dissociation constants [Jeffers 2003]; affinity and dissociation constants for FMNH2 of wild-type and mutants enzymes, kinetics [Lin 2004]; kinetics of the FRP:luciferase coupled bioluminescence reaction [Li 2006]; stopped-flow kinetics of wild-type and mutant enzymes [Li 2005a]; 0.0002 mM for FMNH2 (pH 7.0, 23°C, recombinant mutant F114S) [Li 2005a]; 0.0003 mM for FMNH2 (pH 7.0, 23°C, recombinant mutants F46Y, F114A, F117Y, and F114Y) [Li 2005a]; 0.0006 mM for FMNH2 (pH 7.0, 23°C, recombinant mutant F49Y) [Li 2005a]; 0.0006 mM for FMNH2 (pH 7.0, 23°C, recombinant wild-type enzyme) [Li 2005a, Li 2005b]; 0.0007 mM for FMNH2 (pH 7.0, 23°C, recombinant mutant F49S) [Li 2005a]; 0.001 mM for FMNH2 (pH 7.0, 23°C, recombinant mutant F114D) [Li 2005a]; 0.00101 mM for decanal (pH 7.0, 23°C, recombinant mutant F49Y) [Li 2005a]; 0.0013 mM for FMNH2 (pH 7.0, 23°C, recombinant mutant F117S) [Li 2005a]; 0.0013 mM for decanal (pH 7.0, 23°C, recombinant mutant F46A) [Li 2005a]; 0.0013 mM for FMNH2 (pH 7.0, 23°C, recombinant mutant F49D) [Li 2005a]; 0.0015 mM for FMNH2 (pH 7.0, 23°C, recombinant mutant F117A) [Li 2005a]; 0.0016 mM for decanal (pH 7.0, 23°C, recombinant wild-type enzyme) [Li 2005a]; 0.0024 mM for decanal (pH 7.0, 23°C, recombinant mutant F117S) [Li 2005a]; 0.0024 mM for decanal (pH 7.0, 23°C, recombinant mutant F46Y) [Li 2005a]; 0.0026 mM for decanal (pH 7.0, 23°C, recombinant mutant F46S) [Li 2005a]; 0.0027 mM for decanal (pH 7.0, 23°C, recombinant mutant F114Y) [Li 2005a]; 0.0027 mM for FMNH2 (pH 7.0, 23°C, recombinant mutant F49A) [Li 2005a]; 0.003 mM for decanal (pH 7.0, 23°C, recombinant mutants F49D, F117A, and F49A) [Li 2005a]; 0.0031 mM for decanal (pH 7.0, 23°C, recombinant mutant F117D) [Li 2005a]; 0.0032 mM for decanal (pH 7.0, 23°C, recombinant mutant F46D) [Li 2005a]; 0.0033 mM for decanal (pH 7.0, 23°C, recombinant mutant F49S) [Li 2005a]; 0.0043 mM for FMNH2 (pH 7.0, 23°C, recombinant mutant F46S) [Li 2005a]; 0.0051 mM for decanal (pH 7.0, 23°C, recombinant mutant F117Y) [Li 2005a]; 0.0073 mM for decanal (pH 7.0, 23°C, recombinant mutant F114D) [Li 2005a]; 0.0083 mM for decanal (pH 7.0, 23°C, recombinant mutant F114S) [Li 2005a]; 0.0093 mM for decanal (pH 7.0, 23°C, recombinant mutant F114A) [Li 2005a]
KM in Vibrio harveyi: 0.0123 mM for FMNH2 (pH 7.0, 23°C, recombinant mutant F46A) [Li 2005a]; 0.0148 mM for FMNH2 (pH 7.0, 23°C, recombinant mutant F46D) [Li 2005a]; 0.052 mM for FMNH2 (pH 7.0, 23°C, recombinant mutant F117D) [Li 2005a]; stopped-flow and Michaelis-Menten kinetics of wild-type and mutant enzymes [Li 2005b]; 0.0002 mM for FMNH2 (pH 7.0, 23°C, recombinant mutants E328Q and E328H) [Li 2005b]; 0.0003 mM for FMNH2 (pH 7.0, 23°C, recombinant mutants E328L and E328A) [Li 2005b]; 0.0004 mM for FMNH2 (pH 7.0, 23°C, recombinant mutant E328D) [Li 2005b]; 0.0015 mM for FMNH2 (pH 7.0, 23°C, recombinant mutant A74G) [Li 2005b]; 0.0016 mM for decanal (pH 7.0, 23°C, recombinant wild-type enzyme and mutant A74G) [Li 2005b]; 0.0023 mM for decanal (pH 7.0, 23°C, recombinant mutant E328Q) [Li 2005b]; 0.0033 mM for decanal (pH 7.0, 23°C, recombinant mutant E328A) [Li 2005b]; 0.0039 mM for FMNH2 (pH 7.0, 23°C, recombinant mutant E328F) [Li 2005b]; 0.0045 mM for decanal (pH 7.0, 23°C, recombinant mutant E328F) [Li 2005b]; 0.005 mM for decanal (pH 7.0, 23°C, recombinant mutant E328D) [Li 2005b]; 0.0087 mM for FMNH2 (pH 7.0, 23°C, recombinant mutant A74F) [Li 2005b]; 0.0095 mM for decanal (pH 7.0, 23°C, recombinant mutant E328H) [Li 2005b]; 0.0097 mM for decanal (pH 7.0, 23°C, recombinant mutant E328L) [Li 2005b]; 0.0173 mM for decanal (pH 7.0, 23°C, recombinant mutant A74F) [Li 2005b]; kinetics of FMN reductase-luciferase complex formation, overview [Tu 2008]; 0.0009 mM for FMN (in the presence of different flavin concentrations, 0.001 mM Fre oxidoreductase, 10 mM decanal, and 0.01 mM NADPH and 0.005 mM luciferase) [Campbell 2009a]; 0.0013 mM for riboflavin (in the presence of different flavin concentrations, 0.001 mM Fre oxidoreductase, 10 mM decanal, and 0.01 mM NADPH and 0.005 mM luciferase) [Campbell 2009a]; 0.008 mM for decanal (wild-type) [Campbell 2009c]; 0.01 mM for decanal (mutant K286A) [Campbell 2009c]; 0.0105 mM for decanal (mutant K283A) [Campbell 2009c]; 0.00018 mM for FMNH2 (luciferase-mOrange fusion enzyme, at 22°C, pH not specified in the publication) [Ke 2011]; 0.0002 mM for FMNH2 (recombinant wild type enzyme, at 22°C, pH not specified in the publication) [Ke 2011]; 0.00113 mM for decanal (recombinant wild type enzyme, at 22°C, pH not specified in the publication) [Ke 2011]; 0.00165 mM for decanal (luciferase-mOrange fusion enzyme, at 22°C, pH not specified in the publication) [Ke 2011]; 0.11 mM for decanal (pH 7.0, temperature not specified in the publication) [Jiang 2016]
KM in Vibrio harveyi: 0.26 mM for 4-N,N-(dimethyl)aminonaphthalene-9-N-(11-aldehydedodecyl)-1,8-dicarboximide (pH 7.0, temperature not specified in the publication) [Jiang 2016]; 0.72 mM for 4-N-(11-aldehyde-dodecyl)-7-N,N-dimethylsulfonic-2,1,3-benzoxadiazole (pH 7.0, temperature not specified in the publication) [Jiang 2016]; 0.72 mM for 4-N,N-(dimethyl)aminonaphthalene-9-N-(9-aldehyde-decyl)-1,8-dicarboximide (pH 7.0, temperature not specified in the publication) [Jiang 2016]; 1.79 mM for 4-N-(9-aldehyde-decyl)-7-N,N-dimethylsulfonic-2,1,3-benzoxadiazole (pH 7.0, temperature not specified in the publication) [Jiang 2016]
kcat in Vibrio harveyi: slow turnover rate [Hastings 1978c]; single turnover, luminescence [Lin 2002]; 0.1 s-1 for FMNH2 (purified enzyme) [Li 2006]
Specific activity in Vibrio harveyi: substrate specificity [Lin 2002]; 0.105 µmol/min/mg (substrate tetradecanal, uncoupled enzyme) [Jeffers 2003]; luminescence activity and decay of wild-type and mutants with different aldehyde substrates [Lin 2004]; quantum yield of wild-type and mutant enzymes, overview [Li 2005a]; light and dark quantum yield of wild-type and mutant enzymes, overview [Li 2005b]
Function in Vibrio harveyi: physiological function (bacterial luciferase requires an exogenous source of reduced flavin mononucleotide for bioluminescence activity. There is no stable complex formation between luciferase and oxidoreductases Fre/NfsA from Escherichia coli or Frp from Vibrio harveyi, which are believed to provide reduced flavin for luciferase activity. No difference in the levels of luciferase expression in either the DELTAfre or DELTANsfA strains) [Campbell 2009a]; physiological function (luciferase is the enzyme responsible for light emission in bioluminescent bacteria, it catalyzes the reaction of reduced flavin mononucleotide FMNH2, O2, and an aliphatic aldehyde to yield FMN, the corresponding carboxylic acid, and blue-green light) [Campbell 2010]; physiological function (the luxCDABE encoded protein products synergistically generate bioluminescent light signals exclusive of supplementary substrate additions or exogenous manipulations) [Close 2010]; metabolism (during the reaction, the first observed flavin C4a intermediate at pH below 8.5 is the protonated flavin C4a-hydroperoxide, which loses a proton to become an active flavin C4a-peroxide. Residue His44 plays an essential role in deprotonating the flavin C4a-hydroperoxide and initiating chemical catalysis. Residue His45 has a role in binding reduced FMN) [Tinikul 2021]; metabolism (the enzyme controls the formation of the FMNH-C4a-OO- intermediate via the conserved His44 residue, the steps are: H+ reacts with O2 to generate +OOH. +OOH attacks C4a of FMNH- to generate FMNH-C4a-OOH. H+ is transferred from FMNH-C4a?OOH to His44 to generate FMNH-C4a-OO- while His44 stabilizes FMNH-C4a-OO- by forming a hydrogen bond to an oxygen atom) [Lawan 2022]
Localisation in Vibrio harveyi: membrane [Angell 1989]; cytoplasm [Colepicolo 1989]; soluble [Hastings 1978a, Hastings 1978c]
Variants in Vibrio harveyi: alphaH44A (decreased bioluminescence) [Huang 1997]; alphaR107A (lower affinity for FMNH) [Moore 1999]; alphaR107E (lower affinity for FMNH) [Moore 1999]; alphaR107S (lower affinity for FMNH) [Moore 1999]; alphaDELTA262-290beta (four times higher affinity for FMN than wild type) [Sparks 2001]; Saccharomyces cerevisiae recombinantly expressing the Vibrio harveyi luciferase produces bright and stable luminescence, transformed yeast strains can grow on 0.5% v/v Z-9-tetradecenal, but die on 0.005% v/v decanal [Szittner 2003]; F261A (site-directed mutagenesis, residue of the alpha-subunit, 0.19% of the wild-type activity, the bulky and hydrophobic nature of the alphaF261 residue is critical for activity) [Low 2002]; F261D (site-directed mutagenesis, residue of the alpha-subunit, 0.004% of the wild-type activity, the bulky and hydrophobic nature of the alphaF261 residue is critical for activity) [Low 2002]; F261S (site-directed mutagenesis, residue of the alpha-subunit, 0.13% of the wild-type activity, the bulky and hydrophobic nature of the alphaF261 residue is critical for activity) [Low 2002]; F261Y (site-directed mutagenesis, residue of the alpha-subunit, 2-3% of the wild-type activity, the bulky and hydrophobic nature of the alphaF261 residue is critical for activity) [Low 2002]; G275A (site-directed mutagenesis, residue of the alpha-subunit, 27% of the wild-type activity, the torsional flexibility of the alphaG275 residue is critical for activity) [Low 2002]; G275F (site-directed mutagenesis, residue of the alpha-subunit, 6-7% of the wild-type activity, the torsional flexibility of the alphaG275 residue is critical for activity) [Low 2002]; G275I (site-directed mutagenesis, residue of the alpha-subunit, 15% of the wild-type activity, the torsional flexibility of the alphaG275 residue is critical for activity) [Low 2002]; G275P (site-directed mutagenesis, residue of the alpha-subunit, 0.04% of the wild-type activity, the torsional flexibility of the alphaG275 residue is critical for activity) [Low 2002]; G284P (site-directed mutagenesis, residue of the alpha-subunit, 1-2% of the wild-type activity) [Low 2002]; A81H (site-directed mutagenesis, residue of the alpha-subunit, mutant shows 13% of wild-type activity) [Inlow 2002]; H81A (site-directed mutagenesis, residue of the beta-subunit, mutant shows 59% of wild-type activity) [Inlow 2002]; H81A/E89D (site-directed mutagenesis, residues of the beta-subunit, mutant shows 13% of wild-type activity) [Inlow 2002]
Variants in Vibrio harveyi: H82A (site-directed mutagenesis, residue of the beta-subunit, mutant shows 22% of wild-type activity) [Inlow 2002]; A75G (site-directed mutagenesis, activity similar to the wild-type enzyme) [Lin 2002]; C106V (site-directed mutagenesis, highly reduced ability to stabilize the reaction intermediate due to interaction between Val106 and Ala75 side chains, and therefore highly reduced activity and increased thermal lability compared to the wild-type enzyme) [Lin 2002]; C106V/A75G (site-directed mutagenesis, mutation of Ala75 restores about 90% of the activity abolished by mutation of Cys106, shift in the light emission spectrum to that of Photobacterium phosphoreum possessing Val and Gly at positions 106 and 75, respectively) [Lin 2002]; C106A (site-directed mutagenesis, catalytic properties are similar to the wild-type enzyme, mutant shows 60% of wild-type quantum yield) [Lei 2004]; A75G/C106V/V173A (site-directed mutagenesis, alpha-subunit residues, reduced activity compared to the wild-type enzyme, further red shift of emission spectrum) [Lin 2004]; A75G/C106V/V173C (site-directed mutagenesis, alpha-subunit residues, reduced activity compared to the wild-type enzyme, further red shift of emission spectrum) [Lin 2004]; A75G/C106V/V173S (site-directed mutagenesis, alpha-subunit residues, reduced activity compared to the wild-type enzyme, further red shift of emission spectrum) [Lin 2004]; A75G/C106V/V173T (site-directed mutagenesis, alpha-subunit residues, reduced activity compared to the wild-type enzyme, further red shift of emission spectrum) [Lin 2004]; substrate specificities of mutant enzymes and wild-type enzyme, overview, changes in the kinetics and emission spectrum on mutation of the chromophore-binding platform [Lin 2004]; V173A (site-directed mutagenesis, alpha-subunit residue, reduced activity and decreased stability of the C4a-hydroperoxyflavin intermediate compared to the wild-type enzyme, red shift of emission spectrum) [Lin 2004]; V173C (site-directed mutagenesis, alpha-subunit residue, reduced activity and decreased stability of the C4a-hydroperoxyflavin intermediate compared to the wild-type enzyme, red shift of emission spectrum) [Lin 2004]; V173F (site-directed mutagenesis, alpha-subunit residue, reduced activity and decreased stability of the C4a-hydroperoxyflavin intermediate compared to the wild-type enzyme, red shift of emission spectrum) [Lin 2004]; V173H (site-directed mutagenesis, alpha-subunit residue, reduced activity and decreased stability of the C4a-hydroperoxyflavin intermediate compared to the wild-type enzyme, red shift of emission spectrum) [Lin 2004]
Variants in Vibrio harveyi: V173I (site-directed mutagenesis, alpha-subunit residue, reduced activity and decreased stability of the C4a-hydroperoxyflavin intermediate compared to the wild-type enzyme, red shift of emission spectrum) [Lin 2004]; V173L (site-directed mutagenesis, alpha-subunit residue, reduced activity and decreased stability of the C4a-hydroperoxyflavin intermediate compared to the wild-type enzyme, red shift of emission spectrum) [Lin 2004]; V173N (site-directed mutagenesis, alpha-subunit residue, reduced activity and decreased stability of the C4a-hydroperoxyflavin intermediate compared to the wild-type enzyme, red shift of emission spectrum) [Lin 2004]; V173S (site-directed mutagenesis, alpha-subunit residue, reduced activity and decreased stability of the C4a-hydroperoxyflavin intermediate compared to the wild-type enzyme, red shift of emission spectrum) [Lin 2004]; V173T (site-directed mutagenesis, alpha-subunit residue, reduced activity and decreased stability of the C4a-hydroperoxyflavin intermediate compared to the wild-type enzyme, red shift of emission spectrum) [Lin 2004]; alphaF114A (site-directed mutagenesis, the mutant shows reduced activity compared to the wild-type enzyme due to reduced hydrophobicity of the active site) [Li 2005a]; alphaF114D (site-directed mutagenesis, the mutant shows highly reduced activity and increased Km compared to the wild-type enzyme due to reduced hydrophobicity of the active site) [Li 2005a]; alphaF114S (site-directed mutagenesis, the mutant shows reduced activity compared to the wild-type enzyme due to reduced hydrophobicity of the active site) [Li 2005a]; alphaF114Y (site-directed mutagenesis, the mutant shows slightly reduced activity compared to the wild-type enzyme) [Li 2005a]; alphaF117A (site-directed mutagenesis, the mutant shows reduced activity compared to the wild-type enzyme due to reduced hydrophobicity of the active site) [Li 2005a]; alphaF117D (site-directed mutagenesis, the mutant shows highly reduced activity and increased Km compared to the wild-type enzyme due to reduced hydrophobicity of the active site) [Li 2005a]; alphaF117S (site-directed mutagenesis, the mutant shows reduced activity compared to the wild-type enzyme due to reduced hydrophobicity of the active site) [Li 2005a]; alphaF117Y (site-directed mutagenesis, the mutant shows slightly reduced activity compared to the wild-type enzyme) [Li 2005a]; alphaF327A (site-directed mutagenesis, mutant activity is similar to the wild-type enzyme) [Li 2005a]
Variants in Vibrio harveyi: alphaF46A (site-directed mutagenesis, the mutant shows reduced activity compared to the wild-type enzyme due to reduced hydrophobicity of the active site) [Li 2005a]; alphaF46D (site-directed mutagenesis, the mutant shows highly reduced activity and increased Km compared to the wild-type enzyme due to reduced hydrophobicity of the active site) [Li 2005a]; alphaF46S (site-directed mutagenesis, the mutant shows reduced activity compared to the wild-type enzyme due to reduced hydrophobicity of the active site) [Li 2005a]; alphaF46Y (site-directed mutagenesis, the mutant shows slightly reduced activity compared to the wild-type enzyme) [Li 2005a]; alphaF49A (site-directed mutagenesis, the mutant shows reduced activity compared to the wild-type enzyme due to reduced hydrophobicity of the active site) [Li 2005a]; alphaF49D (site-directed mutagenesis, the mutant shows highly reduced activity and increased Km compared to the wild-type enzyme due to reduced hydrophobicity of the active site) [Li 2005a]; alphaF49S (site-directed mutagenesis, the mutant shows reduced activity compared to the wild-type enzyme due to reduced hydrophobicity of the active site) [Li 2005a]; alphaF49Y (site-directed mutagenesis, the mutant shows slightly reduced activity compared to the wild-type enzyme) [Li 2005a]; alphaF6A (site-directed mutagenesis, mutant activity is similar to the wild-type enzyme) [Li 2005a]; A74F (site-directed mutagenesis, the mutant shows reduced activity and increased Km compared to the wild-type enzyme) [Li 2005b]; A74G (site-directed mutagenesis, the mutant shows increased activity compared to the wild-type enzyme) [Li 2005b]; E328A (site-directed mutagenesis, the mutant shows highly reduced activity and increased Km compared to the wild-type enzyme, the activity is rescued by addition of sodium acetate, but not by phosphate, at pH 6.0-8.0 with increasing activity at lower pH) [Li 2005b]; E328D (site-directed mutagenesis, the mutant shows highly reduced activity and increased Km compared to the wild-type enzyme) [Li 2005b]; E328F (site-directed mutagenesis, the mutant shows reduced activity and increased Km compared to the wild-type enzyme) [Li 2005b]; E328H (site-directed mutagenesis, the mutant shows highly reduced activity and increased Km compared to the wild-type enzyme) [Li 2005b]; E328L (site-directed mutagenesis, the mutant shows highly reduced activity and increased Km compared to the wild-type enzyme) [Li 2005b]; E328Q (site-directed mutagenesis, the mutant shows highly reduced activity and increased Km compared to the wild-type enzyme) [Li 2005b]
Variants in Vibrio harveyi: alphaH44A (rapid decay of the 4a-hydroperoxy-4a,5-dihydroFMN intermediate enzyme, HFOOH, in the mutant) [Huang 2005]; immobilization of the FMN reductase-luciferase complex [Tu 2008]; Y151A (binds FMNH2 more weakly in comparison to the wild-type, substitution at position 151 on the beta subunit causes reductions in activity and total quantum yield) [Campbell 2009b]; Y151D (binds FMNH2 more weakly in comparison to the wild-type, substitution at position 151 on the beta subunit causes reductions in activity and total quantum yield) [Campbell 2009b]; Y151K (binds FMNH2 more weakly in comparison to the wild-type, substitution at position 151 on the beta subunit causes reductions in activity and total quantum yield) [Campbell 2009b]; Y151R (binds FMNH2 more weakly in comparison to the wild-type, substitution at position 151 on the beta subunit causes reductions in activity and total quantum yield) [Campbell 2009b]; Y151T (binds FMNH2 more weakly in comparison to the wild-type, substitution at position 151 on the beta subunit causes reductions in activity and total quantum yield) [Campbell 2009b]; Y151W (least active mutant, binds reduced flavin with wild-type affinity, substitution at position 151 on the beta subunit causes reductions in activity and total quantum yield) [Campbell 2009b]; D262A (90% reduced activity with octanal, 36% reduced activity with decanal, activity with dodecanal as the wild-type) [Campbell 2009c]; D265A (activity with octanal as the wild-type, 81% reduced activity with decanal, complete loss of dodecanal activity) [Campbell 2009c]; D271A (complete loss of octanal and decanal activity, 18% reduced activity with dodecanal) [Campbell 2009c]; H285A (26% reduced activity with octanal, 74% reduced activity with decanal, complete loss of dodecanal activity) [Campbell 2009c]; K274A (89% reduced activity with octanal, 21% reduced activity with decanal, 81% reduced activity with dodecanal) [Campbell 2009c]; K283A (complete loss of octanal and decanal activity, 96% reduced activity with dodecanal, does not significantly impede binding of decanal, results in destabilization of intermediate II, results in a loss in quantum yield comparable with that of the loop deletion mutant, binds reduced flavin more weakly) [Campbell 2009c]; K286A (92% reduced activity with octanal, complete loss of decanal activity, 87% reduced activity with dodecanal, does not significantly impede binding of decanal, increase in exposure of reaction intermediates to a dynamic quencher, results in a loss in quantum yield comparable with that of the loop deletion mutant, binds reduced flavin more weakly) [Campbell 2009c]
Variants in Vibrio harveyi: R291A (77% reduced activity with octanal, 58% reduced activity with decanal, 71% reduced activity with dodecanal) [Campbell 2009c]; W277A (11% reduced activity with octanal, 50% reduced activity with decanal and dodecanal) [Campbell 2009c]; codon optimization of the luxCDE and frp genes, e.g. adaptation of the bacterial protein to mammalian temperature of 37°C, detailed overview [Close 2010]; H44A (1.5% of wild-type activity) [Tinikul 2021]; H44D (2.1% of wild-type activity) [Tinikul 2021]; H44N (2.2% of wild-type activity) [Tinikul 2021]; H45A (1.7% of wild-type activity) [Tinikul 2021]; H4A/H45A (1.95% of wild-type activity) [Tinikul 2021]
Subunits in Vibrio harveyi: heterodimer [Xi 1990, Noland 1999, Choi 1995, Huang 1997, Francisco 1993]; monomer (1 * 78000, produced by gene fusion of luxA and luxB genes) [Escher 1989]; heterodimer (alphabeta, 1 * 40108 + 1 * 36349 nucleotide sequence) [Johnston 1986, Cohn 1985]; functional roles of conserved residues in the protease-labile, unstructured loop of the alpha-subunit, formed by residues 257-291, the loop undergoed conformational changes during catalysis, overview [Low 2002]; analysis of subunit interface structure and role in the conformational stability of the heterodimeric enzyme, the beta-sunbunit can self-associate to form a stable but inactive homodimer, unfolding in a four-state mechanism [Inlow 2002]; structure-function relationship, roles of Cys106, Ala75, Ala74, and the isoalloxazine ring of FMN [Lin 2002]; dimer (heterodimer) [Lin 2004]; dimer (alphabeta heterodimer containing a single active site at a cleft in the alpha subunit) [Li 2005a]; dimer (alphabeta heterodimer, structure-function relationship, overview) [Li 2005b]; luciferase is composed of two homologous subunits designated alpha and beta, both of which assume the TIM barrel fold. Although the beta-subunit is required for activity, the catalytic site resides exclusively on the alpha-subunit. The most substantial compositional difference between subunits corresponds to a highly conserved stretch of residues between positions 260 and 290 unique to the alpha chains of luminous bacteria. In the luciferase/FMN complex, the asymmetric unit contains two beta/alpha-heterodimers [Campbell 2010]
Molecular weight in Vibrio harveyi: 77000-78000 Da [Szittner 1990]; 78000 Da (1 * 78000, produced by gene fusion of luxA and luxB genes) [Escher 1989]; 36349 Da (alphabeta, 1 * 40108 + 1 * 36349 nucleotide sequence) [Johnston 1986, Cohn 1985]; 40108 Da (alphabeta, 1 * 40108 + 1 * 36349 nucleotide sequence) [Johnston 1986, Cohn 1985]; 77000-78000 Da (nucleotide sequence data) [Johnston 1986, Welches 1981]; 75430 Da (wild-type enzyme, analytical ultracentrifugation) [Inlow 2002]; 76360 Da (mutant beta-H82A, analytical ultracentrifugation) [Inlow 2002]; 76740 Da (mutant beta-H81A, analytical ultracentrifugation) [Inlow 2002]; 76750 Da (mutant beta-H81A/E89D, analytical ultracentrifugation) [Inlow 2002]; 76860 Da (mutant alpha-A81H, analytical ultracentrifugation) [Inlow 2002]
pH optimum in Vibrio harveyi: 7 (assay at) [Low 2002, Inlow 2002, Lin 2002, Jeffers 2003, Lei 2004, Lin 2004, Li 2006, Li 2005a, Li 2005b]
Temperature optimum in Vibrio harveyi: temperature dependence of thermodynamic parameters [Mangold 1975]; 25 °C (assay at) [Low 2002, Inlow 2002]; 23 °C (assay at) [Lin 2002, Jeffers 2003, Lei 2004, Lin 2004, Li 2006, Li 2005a, Li 2005b]
pH stability in Vibrio harveyi: 6-9.5 [Hastings 1978b]
Thermal stability in Vibrio harveyi: 45 °C (half-life 5 min) [Szittner 1990]; 37 °C (comparison of stability of wild-type enzyme and gene-fusion monomeric enzyme) [Escher 1989]; 35 °C (stable below) [Hastings 1978b]; 40 °C (wild-type enzyme and mutanbt A75G: loss of 60% activity within 50 min, mutants C106V and C106V/A75G show increased thermolability loosing 99% and 90% activity, respectively) [Lin 2002]; 37 °C (wild-type enzyme has a 90% reduction in activity after 92 min. Comparable loss for the Y151W mutant after only 11 min) [Campbell 2009b]; 46 °C (the enzyme is inactivated in 10 min at 46°C) [Melkina 2013]
Stability in Vibrio harveyi: repeated freezing/thawing causes inactivation of immobilized enzyme [Wienhausen 1982]; citrate stabilizes against inactivation by proteases, heat, urea [Hastings 1978b]; diphosphate stabilizes against inactivation by proteases, heat, urea [Hastings 1978b]; inactivation by lyophilization [Hastings 1978b]; labile to proteases [Hastings 1978b]; no inactivation by repeated freezing/thawing [Hastings 1978b]; phosphate stabilizes against inactivation by proteases, heat, urea [Hastings 1978b, Hastings 1978c]; sulfate stabilizes against inactivation by proteases, heat, urea [Hastings 1978b, Hastings 1978c]

References:
[Szittner 1990] Szittner, R.; Meighen, E. Nucleotide sequence, expression, and properties of luciferase coded by lux genes from a terrestrial bacterium (1990), J. Biol. Chem., 265, 16581-16587.
[Xi 1990] Xi, L.; Cho, K.W.; Herndon, M.E.; Tu, S.C. Elicitation of an oxidase activity in bacterial luciferase by site-directed mutation of a noncatalytic residue (1990), J. Biol. Chem., 265, 4200-4203.
[Escher 1989] Escher, A.; O'Kane, D.J.; Lee, J.; Szalay, A.A. Bacterial luciferase alpha beta fusion protein is fully active as a monomer and highly sensitive in vivo to elevated temperature (1989), Proc. Natl. Acad. Sci. USA, 86, 6528-6532.
[Angell 1989] Angell, P.; Langley, D.; Chamberlain, A.H.L. Localization of luciferase in luminous marine bacteria by gold immunocytochemical labelling (1989), FEMS Microbiol. Lett., 65, 177-182.
[Colepicolo 1989] Colepicolo, P.; Nicolas, M.T.; Bassot, J.M.; Hastings, J.W. Expression and localization of bacterial luciferase determined by imunogold labeling (1989), Arch. Microbiol., 152, 72-76.
[Johnston 1986] Johnston, T.C.; Thompson, R.B.; Baldwin, T.O. Nucleotide sequence of the luxB gene of Vibrio harveyi and the complete amino acid sequence of the beta subunit of bacterial luciferase (1986), J. Biol. Chem., 261, 4805-4811.
[Cohn 1985] Cohn, D.H.; Milcham, A.J.; Simon, M.I.; Nealson, K.H.; Rausch, S.K.; Bonam, D.; Baldwin, T.O. Nucleotide sequence of the luxA gene of Vibrio harveyi and the complete amino acid sequence of the alpha subunit of bacterial luciferase (1985), J. Biol. Chem., 260, 6139-6146.
[Holzman 1983] Holzman, T.F.; Baldwin, T.O. Reversible Inhibition of the bacterial luciferase catalyzed bioluminescence reaction by aldehyde substrate: Kinetic mechanism and Ligand effects (1983), Biochemistry, 22, 2838-2846.
[Wienhausen 1982] Wienhausen, G.K.; Kricka, L.J.; Hinkley, J.E.; DeLuca, M. Properties of bacterial luciferase/NADH:FMN oxidoreductase and firefly luciferase immobilized onto sepharose (1982), Appl. Biochem. Biotechnol., 7, 463-473.
[Welches 1981] Welches, W.R.; Baldwin, T.O. Active center studies on bacterial luciferase: modification of the enzyme with 2,4-dinitrofluorobenzene (1981), Biochemistry, 20, 512-517.
[Hastings 1978a] Hastings, J.W.; Presswood, R.P. Bacterial luciferase: FMNH2-aldehyde oxidase (1978), Methods Enzymol., 53, 558-570.
[Hastings 1978b] Hastings, J.W.; Baldwin, T.O.; Nicoli, M.Z. Bacterial luciferase: Assay, purification, and properties (1978), Methods Enzymol., 57, 135-152.
[Hastings 1978c] Hastings, J.W. Bacterial bioluminescence light emission in the mixed function oxidation of reduced flavin and fatty aldehyde (1978), CRC Crit. Rev. Biochem., 5, 163-184.
[Mangold 1975] Mangold, A.; Langerman, N. The enthalpy of oxidation of flavin mononucleotide. Temperature dependence of in vitro bacterial luciferase bioluminescence (1975), Arch. Biochem. Biophys., 169, 126-133.
[Noland 1999] Noland, B.W.; Lawrence, J.D.; Baldwin, T.O. Folding, stability, and physical properties of the alpha subunit of bacterial luciferase (1999), Biochemistry, 38, 16136-16145.
[Choi 1995] Choi, H.; Tang, C.K.; Tu, S.C. Catalytically active forms of the individueal subunits of Vibrio harveyi luciferase and their kinetic properties (1995), J. Biol. Chem., 270, 16813-16819.
[Huang 1997] Huang, S.; Tu, S.C. Identification and Characterization of a catalytic base in bacterial luciferase by chemical rescue of a dark mutant (1997), Biochemistry, 36, 14609-14615.
[Francisco 1993] Francisco, W.A.; Abu-Soud, H.M.; Baldwin, T.O.; Raushel, F.M. Interaction of bacterial luciferase with aldehyde substrates and inhibitors (1993), J. Biol. Chem., 268, 24734-24741.
[Moore 1999] Moore, C.; Lei, B.; Tu, S.C. Relationship between the conserved alpha subunit arginine 107 and effects of phosphate on the activity and stability of Vibrio harveyi luciferase (1999), Arch. Biochem. Biophys., 370, 45-50.
[Sparks 2001] Sparks, J.M.; Baldwin, T.O. Functional implications of the unstructered loop in the (beta/alpha)8 barrel structure of the bacterial luciferase alpha subunit (2001), Biochemistry, 40, 15436-15443.
[Szittner 2003] Szittner, R.; Jansen, G.; Thomas, D.Y.; Meighen, E. Bright stable luminescent yeast using bacterial luciferase as a sensor (2003), Biochem. Biophys. Res. Commun., 309, 66-70.
[Low 2002] Low, J.C.; Tu, S.C. Functional roles of conserved residues in the unstructured loop of Vibrio harveyi bacterial luciferase (2002), Biochemistry, 41, 1724-1731.
[Inlow 2002] Inlow, J.K.; Baldwin, T.O. Mutational analysis of the subunit interface of Vibrio harveyi bacterial luciferase (2002), Biochemistry, 41, 3906-3915.
[Lin 2002] Lin, L.Y.C.; Sulea, T.; Szittner, R.; Kor, C.; Purisima, E.O.; Meighen, E.A. Implications of the reactive thiol and the proximal non-proline cis-peptide bond in the structure and function of Vibrio harveyi luciferase (2002), Biochemistry, 41, 9938-9945.
[Jeffers 2003] Jeffers, C.E.; Nichols, J.C.; Tu, S.C. Complex formation between Vibrio harveyi luciferase and monomeric NADPH:FMN oxidoreductase (2003), Biochemistry, 42, 529-534.
[Lei 2004] Lei, B.; Ding, Q.; Tu, S.C. Identity of the emitter in the bacterial luciferase luminescence reaction: binding and fluorescence quantum yield studies of 5-decyl-4a-hydroxy-4a,5-dihydroriboflavin-5'-phosphate as a model (2004), Biochemistry, 43, 15975-15982.
[Lin 2004] Lin, L.Y.C.; Szittner, R.; Friedman, R.; Meighen, E.A. Changes in the kinetics and emission spectrum on mutation of the chromophore-binding platform in Vibrio harveyi luciferase (2004), Biochemistry, 43, 3183-3194.
[Li 2006] Li, X.; Tu, S.C. Activity coupling of Vibrio harveyi luciferase and flavin reductase (FRP): oxygen as a probe (2006), Arch. Biochem. Biophys., 454, 26-31.
[Li 2005a] Li, C.H.; Tu, S.C. Active site hydrophobicity is critical to the bioluminescence activity of Vibrio harveyi luciferase (2005), Biochemistry, 44, 12970-12977.
[Li 2005b] Li, C.H.; Tu, S.C. Probing the functionalities of alphaGlu328 and alphaAla74 of Vibrio harveyi luciferase by site-directed mutagenesis and chemical rescue (2005), Biochemistry, 44, 13866-13873.
[Huang 2005] Huang, S.; Tu, S. Effects of iodide on the fluorescence and activity of the hydroperoxyflavin intermediate of Vibrio harveyi luciferase (2005), Photochem. Photobiol., 81, 425-430.
[Tu 2008] Tu, S.C. Activity coupling and complex formation between bacterial luciferase and flavin reductases (2008), Photochem. Photobiol. Sci., 7, 183-188.
[Campbell 2009a] Campbell, Z.T.; Baldwin, T.O. Fre Is the Major Flavin Reductase Supporting Bioluminescence from Vibrio harveyi Luciferase in Escherichia coli (2009), J. Biol. Chem., 284, 8322-8328.
[Campbell 2009b] Campbell, Z.T.; Weichsel, A.; Montfort, W.R.; Baldwin, T.O. Crystal structure of the bacterial luciferase/flavin complex provides insight into the function of the beta subunit (2009), Biochemistry, 48, 6085-6094.
[Campbell 2009c] Campbell, Z.T.; Baldwin, T.O. Two lysine residues in the bacterial luciferase mobile loop stabilize reaction intermediates (2009), J. Biol. Chem., 284, 32827-32834.
[Campbell 2010] Campbell, Z.T.; Baldwin, T.O.; Miyashita, O. Analysis of the bacterial luciferase mobile loop by replica-exchange molecular dynamics (2010), Biophys. J., 99, 4012-4019.
[Close 2010] Close, D.M.; Patterson, S.S.; Ripp, S.; Baek, S.J.; Sanseverino, J.; Sayler, G.S. Autonomous bioluminescent expression of the bacterial luciferase gene cassette (lux) in a mammalian cell line (2010), PLoS ONE, 5, e12441.
[Melkina 2013] Melkina, O.; Goryanin, I.; Manukhov, I.; Zavilgelskii, G. Trigger factor-dependent refolding of bacterial luciferases in Escherichia coli: Kinetics, efficiency, and effect of bichaperone system (2013), Mol. Biol., 47, 435-439.
[Ke 2011] Ke, D.; Tu, S.C. Activities, kinetics and emission spectra of bacterial luciferase-fluorescent protein fusion enzymes (2011), Photochem. Photobiol., 87, 1346-1353.
[Jiang 2016] Jiang, T.; Wang, W.; Wu, X.; Wu, W.; Bai, H.; Ma, Z.; Shen, Y.; Yang, K.; Li, M. Discovery of new substrates for LuxAB bacterial bioluminescence (2016), Chem. Biol. Drug Des., 88, 197-208 .
[Tinikul 2021] Tinikul, R.; Lawan, N.; Akeratchatapan, N.; Pimviriyakul, P.; Chinantuya, W.; Suadee, C.; Sucharitakul, J.; Chenprakhon, P.; Ballou, D.P.; Entsch, B.; Chaiyen, P. Protonation status and control mechanism of flavin-oxygen intermediates in the reaction of bacterial luciferase (2021), FEBS J., 288, 3246-3260 .
[Lawan 2022] Lawan, N.; Tinikul, R.; Surawatanawong, P.; Mulholland, A.J.; Chaiyen, P. QM/MM molecular modeling reveals mechanism insights into flavin peroxide formation in bacterial buciferase (2022), J. Chem. Inf. Model., 62, 399-411 .